Adrenal gland
Organism: Homo sapiens
Source: UniProt tissue, tissue

Members (214):
1. AAAS, AADAC, AAGAB, ABCB10, ACACB, ACSBG1, ADAP2, ADCY1, ADCY2, ADCY3, ADCY4, AGRP, AGTR2, AKR1B10, AKR1C1, AKR1C3, ALDH7A1, ALKAL2, ANGPTL1, ANGPTL2, APOL2, APOL3, APOL4, APOL6, ARAP1, ARRDC3, B3GALT5, B4GALT6, BAALC, BCAS3, BCO2, BLVRB, BLZF1, CCL15, CDH17, CEACAM19, CEP43, CHD5, CHST12, CHST8, CHSY1, CLCN2, CLUAP1, COL15A1, COL21A1, COLEC10, COLEC11, COMMD5, COQ8A, CPA4
2. CSGALNACT1, CTNNAL1, CYP26A1, CYSLTR2, DCAF6, DHCR7, DLG5, DNAAF6, DNER, DSTYK, DTX1, DUSP23, ECE1, EDNRA, EGLN1, ELOVL5, EMILIN1, ESRRG, FADS1, FAM110A, FAM110B, FAM110C, FATE1, FBN3, FCRL3, FDX1, FERMT1, FLG, FLG2, FLNC, FOLH1, GAL3ST4, GALNT12, GALNT6, GNAL, GNG2, GPHB5, GPR143, GPR182, HAMP, HMGCR, HSD17B6, HSD17B7, HSD3B2, HSDL1, HSPB1, ID3, IL17RC, IL18RAP, IL20
3. IL25, INMT, IRX2-DT, ITPA, KCNB1, KCNG3, KCNK15, KCNK2, KCNK9, KLHL5, LAMA2, LBR, LEPROTL1, LMBR1L, LRRC3, LRRC38, MAPK8IP2, MEPCE, MGARP, MGAT4C, MIER1, MOB1A, MOB1B, MRAP2, MRPL17, MSH5, MTDH, NEK8, NEU3, NFIL3, NMUR2, NOL7, NOS1, NPBWR2, NUDT16, NUPR1, P2RY12, P2RY13, P4HTM, PALM, PAPSS2, PDCD5, PDGFD, PHOX2B, PMS2P1, PMS2P2, PPIL2, PROKR1, PROKR2, PRUNE2
4. RAB6C, RAPGEF4, RBP1, RDH11, RHOBTB1, RILP, RNF139, RTP3, RUNDC3B, SCAMP5, SDC3, SDR39U1, SEMA7A, SEPTIN4, SF1, SIGLEC12, SIGLEC9, SLC17A9, SLC18B1, SLC22A3, SLC29A4, SLC41A1, SLC47A1, SLC47A2, SLC51A, SLC51B, SMAP1, SNX21, SPAG16, SPDYA, SREBF1, SRPX2, SSTR5, STH, STXBP6, SUSD2, SVEP1, TAC4, TET3, TINAGL1, TM7SF2, TMEM9, TNFRSF11A, TNFRSF11B, TNIP3, TNXA, TNXB, TOPORS, TRARG1, UBE2V1
5. UBL7, UGT2B17, ULK3, UNC45A, UNC80, USP38, UXT, VAV3, XKRX, ZBTB48, ZFYVE26, ZMAT3, ZNF304, ZNF653